# ALPK2
Organism: Homo sapiens
Identifier: Q86TB3
Protein name: Alpha-protein kinase 2

Regulation collected from pathway and interaction resources:
1. AR (Androgen receptor) regulates transcription of ALPK2 [HTRIdb; PMID 20610535]
2. hsa-miR-214 targets the mRNA of ALPK2 [miRTarBase; PMID 23929716]

Intercellular roles and location: plasma membrane